Data on one enzyme class from the literature (BRENDA) (part 2 of 2)
Reaction: S,S-dimethyl-beta-propiothetin = Dimethyl sulfide + Acrylate

Crystal structure:
- in complex with Fe(III) and substrate dimethylsulfoniopropionate, to 2.0-2.5 A resolution. The enzyme undergoes conformational changes upon substrate-binding. The substrate is positioned optimally to bind iron and is in the proximity of Tyr120 that acts as a Lewis base to initiate catalysis; Ruegeria lacuscaerulensis [Brummett 2016]
- to 1.5 A resolution. DddY contains a cap domain and a catalytic domain with a Zn2+ bound at its active site. Residues His265, Glu269, His338 and the acetate molecule participate in coordinating Zn2+. The DddY catalytic domain adopts a typical beta-barrel fold and contains two conserved cupin motifs. In the catalytic mechanism, residue Tyr271 acts as a general base to attack DMSP; Acinetobacter bereziniae [Li 2017]
- wild-type in complex with inhibitor 2-(N-morpholino)ethanesulfonic acid or PO43-, to 2.1 A resolution, and mutants Y366A and D377N bound to acrylate; Ruegeria lacuscaerulensis [Wang 2015]

Cloning:
- expressed in Escherichia coli; Cereibacter sphaeroides 2.4.1 [Curson 2008b]
- expression in Escherichia coli; Roseovarius nubinhibens, Alcaligenes faecalis, Halodesulfovibrio aestuarii, Acinetobacter bereziniae, Ruegeria lacuscaerulensis [Kirkwood 2010, Lei 2018, Li 2017, Wang 2015]
- expression in Escherichia coli. Expression of recombinant DddW in minimal media in the absence of any added metal ion leads to the formation of insoluble protein; Ruegeria pomeroyi [Brummett 2015]
- gene dddL, expression analysis; Fulvimarina pelagi HTCC2506, Yoonia vestfoldensis, Pseudooceanicola batsensis HTCC2597, Stappia sp. [Curson 2008a]
- gene dddl, expression analysis, expression in Escherichia coli; Cereibacter sphaeroides [Curson 2008a]
- gene dddL, genetic organization and expression analysis, expression in Escherichia coli; Sulfitobacter sp. EE-36 [Curson 2008a]
- gene DMSP, quantitative expression analysis in Roseobacter denitrificans solo-culture and in Roseobacter denitrificans-Salinispora arenicola dual co-culture; Roseobacter denitrificans [Conway 2012]

Purification:
- recombinant protein; Roseovarius nubinhibens, Ruegeria pomeroyi [Kirkwood 2010, Brummett 2015]

Enzyme: EC 4.4.1.3: dimethylpropiothetin dethiomethylase.
Names used:
- DddL lyase; Cereibacter sphaeroides, Sulfitobacter sp. EE-36, Fulvimarina pelagi HTCC2506, Yoonia vestfoldensis, Pseudooceanicola batsensis HTCC2597, Stappia sp., Cereibacter sphaeroides 2.4.1, Cereibacter sphaeroides ATCC 17025, Cereibacter sphaeroides ATCC 17029, Fulvimarina pelagi, Pseudooceanicola batsensis, Roseibium aggregatum IAM 12614 [Curson 2008a, Curson 2008b]
- dddP; Roseovarius nubinhibens, Ruegeria lacuscaerulensis, Phaeobacter inhibens [Kirkwood 2010, Wang 2015, Burkhardt 2017]
- DddQ; Ruegeria lacuscaerulensis, Ruegeria pomeroyi [Brummett 2016, Burkhardt 2017]
- DddW; Ruegeria pomeroyi [Burkhardt 2017, Brummett 2015]
- Dddy; Alcaligenes faecalis, Halodesulfovibrio aestuarii, Acinetobacter bereziniae [Lei 2018, Li 2017]
- dimethylsulfoniopropionate lyase; Cereibacter sphaeroides, Sulfitobacter sp. EE-36, Fulvimarina pelagi HTCC2506, Yoonia vestfoldensis, Pseudooceanicola batsensis HTCC2597, Stappia sp., Cereibacter sphaeroides 2.4.1, Cereibacter sphaeroides ATCC 17025, Cereibacter sphaeroides ATCC 17029, Fulvimarina pelagi, Pseudooceanicola batsensis, Roseibium aggregatum IAM 12614 [Curson 2008a, Curson 2008b]
- DLA; Emiliania huxleyi, Gephyrocapsa oceanica [Franklin 2010]
- DMSP; Roseobacter denitrificans [Conway 2012]
- DMSP lyase; Cereibacter sphaeroides, Sulfitobacter sp. EE-36, Fulvimarina pelagi HTCC2506, Yoonia vestfoldensis, Pseudooceanicola batsensis HTCC2597, Stappia sp., Cereibacter sphaeroides 2.4.1, Cereibacter sphaeroides ATCC 17025, Cereibacter sphaeroides ATCC 17029, Fulvimarina pelagi, Pseudooceanicola batsensis, Roseibium aggregatum IAM 12614 [Curson 2008a, Curson 2008b]
- DMSP-lyase; Emiliania huxleyi, Gephyrocapsa oceanica [Franklin 2010]
- F963_02809; Acinetobacter bereziniae [Li 2017]
- SAMN05660830_03106; Halodesulfovibrio aestuarii [Lei 2018]
- SL1157_2466; Ruegeria lacuscaerulensis [Wang 2015]

References:
[Curson 2008a] Curson, A.R.; Rogers, R.; Todd, J.D.; Brearley, C.A.; Johnston, A.W. Molecular genetic analysis of a dimethylsulfoniopropionate lyase that liberates the climate-changing gas dimethylsulfide in several marine alpha -proteobacteria and Rhodobacter sphaeroides (2008), Environ. Microbiol., 10, 1099.
[Curson 2008b] Curson, A.R.; Rogers, R.; Todd, J.D.; Brearley, C.A.; Johnston, A.W. Molecular genetic analysis of a dimethylsulfoniopropionate lyase that liberates the climate-changing gas dimethylsulfide in several marine alpha-proteobacteria and Rhodobacter sphaeroides (2008), Environ. Microbiol., 10, 757-767.
[Franklin 2010] Franklin, D.; Steinke, M.; Young, J.; Probert, I.; Malin, G. Dimethylsulphoniopropionate (DMSP), DMSPlyase activity (DLA) and dimethylsulphide (DMS) in 10 species of coccolithophore (2010), Mar. Ecol. Prog. Ser., 410, 13-23.
[Kirkwood 2010] Kirkwood, M.; Le Brun, N.E.; Todd, J.D.; Johnston, A.W. The dddP gene of Roseovarius nubinhibens encodes a novel lyase that cleaves dimethylsulfoniopropionate into acrylate plus dimethyl sulfide (2010), Microbiology, 156, 1900-1906.
[Conway 2012] Conway, C.A.; Esiobu, N.; Lopez, J.V. Co-cultures of Pseudomonas aeruginosa and Roseobacter denitrificans reveal shifts in gene expression levels compared to solo cultures (2012), ScientificWorldJournal, 2012, 120108.
[Brummett 2016] Brummett, A.E.; Dey, M. New mechanistic insight from substrate- and product-bound structures of the metal-dependent dimethylsulfoniopropionate lyase DddQ (2016), Biochemistry, 55, 6162-6174 .
[Lei 2018] Lei, L.; Cherukuri, K.P.; Alcolombri, U.; Meltzer, D.; Tawfik, D.S. The dimethylsulfoniopropionate (DMSP) lyase and lyase-like cupin family consists of bona fide DMSP lyases as well as other enzymes with unknown function (2018), Biochemistry, 57, 3364-3377 .
[Li 2017] Li, C.Y.; Zhang, D.; Chen, X.L.; Wang, P.; Shi, W.L.; Li, P.Y.; Zhang, X.Y.; Qin, Q.L.; Todd, J.D.; Zhang, Y.Z. Mechanistic insights into dimethylsulfoniopropionate lyase DddY, a new member of the cupin superfamily (2017), J. Mol. Biol., 429, 3850-3862 .
[Wang 2015] Wang, P.; Chen, X.L.; Li, C.Y.; Gao, X.; Zhu, D.Y.; Xie, B.B.; Qin, Q.L.; Zhang, X.Y.; Su, H.N.; Zhou, B.C.; Xun, L.Y.; Zhang, Y.Z. Structural and molecular basis for the novel catalytic mechanism and evolution of DddP, an abundant peptidase-like bacterial dimethylsulfoniopropionate lyase a new enzyme from an old fold (2015), Mol. Microbiol., 98, 289-301 .
[Burkhardt 2017] Burkhardt, I.; Lauterbach, L.; Brock, N.; Dickschat, J. Chemical differentiation of three DMSP lyases from the marine Roseobacter group (2017), Org. Biomol. Chem., 15, 4432-4439 .
[Brummett 2015] Brummett, A.; Schnicker, N.; Crider, A.; Todd, J.; Dey, M. Biochemical, kinetic, and spectroscopic characterization of Ruegeria pomeroyi DddW - A mononuclear iron-dependent DMSP lyase (2015), PLoS ONE, 10, e0127288 .